An enzyme

Name of this enzyme: Transferred to 3.6.3.10
EC 3.6.1.36
Class: Hydrolases > Acting on acid anhydrides > In phosphorus-containing anhydrides

Comment
* Transferred entry: H+/K+ exchanging ATPase. Now EC 3.6.3.10, H+/K+-exchanging ATPase

History
* EC 3.6.1.36 created 1984, deleted 2000
